Thiamine diphosphate biosynthesis in Pseudomonas putida (strain ATCC 700007 / DSM 6899 / JCM 31910 / BCRC 17059 / LMG 24140 / F1)

Class: Cofactor biosynthesis

Member: Phosphomethylpyrimidine synthase, gene thiC (Pput_4798), UniProt A5W9V8, EC 4.1.99.17
  5-amino-1-(5-phospho-beta-D-ribosyl)imidazole + S-adenosyl-L-methionine = 4-amino-2-methyl-5-(phosphooxymethyl)pyrimidine + CO + 5'-deoxyadenosine + formate + L-methionine + 3 H(+) [RHEA:24840]
  Cofactors: [4Fe-4S] cluster
  Function: Catalyzes the synthesis of the hydroxymethylpyrimidine phosphate (HMP-P) moiety of thiamine from aminoimidazole ribotide (AIR) in a radical S-adenosyl-L-methionine (SAM)-dependent reaction.
  Evidence for the pathway: by sequence model
Member: Thiazole synthase, gene thiG (Pput_4977), UniProt A5WAD7, EC 2.8.1.10
  [ThiS sulfur-carrier protein]-C-terminal-Gly-aminoethanethioate + 2-iminoacetate + 1-deoxy-D-xylulose 5-phosphate = [ThiS sulfur-carrier protein]-C-terminal Gly-Gly + 2-[(2R,5Z)-2-carboxy-4-methylthiazol-5(2H)-ylidene]ethyl phosphate + 2 H2O + H(+) [RHEA:26297]
  Location: Cytoplasm
  Evidence for the pathway: by sequence model

Sub-pathway: thiamine phosphate from 4-amino-2-methyl-5-diphosphomethylpyrimidine and 4-methyl-5-(2-phosphoethyl)-thiazole
Step 1 of 1: Thiamine-phosphate synthase, gene thiE (Pput_4659), UniProt A5W9G9, EC 2.5.1.3
  2-[(2R,5Z)-2-carboxy-4-methylthiazol-5(2H)-ylidene]ethyl phosphate + 4-amino-2-methyl-5-(diphosphooxymethyl)pyrimidine + 2 H(+) = thiamine phosphate + CO2 + diphosphate [RHEA:47844]
  2-(2-carboxy-4-methylthiazol-5-yl)ethyl phosphate + 4-amino-2-methyl-5-(diphosphooxymethyl)pyrimidine + 2 H(+) = thiamine phosphate + CO2 + diphosphate [RHEA:47848]
  4-methyl-5-(2-phosphooxyethyl)-thiazole + 4-amino-2-methyl-5-(diphosphooxymethyl)pyrimidine + H(+) = thiamine phosphate + diphosphate [RHEA:22328]
  Cofactors: Mg(2+)
  Function: Condenses 4-methyl-5-(beta-hydroxyethyl)thiazole monophosphate (THZ-P) and 2-methyl-4-amino-5-hydroxymethyl pyrimidine pyrophosphate (HMP-PP) to form thiamine monophosphate (TMP).
  Evidence for the pathway: by sequence model
